Organism: Homo sapiens

Regulation collected from pathway and interaction resources:
- MYC (Myc proto-oncogene protein) represses transcription of [this gene product] [TransmiR; PMID 21059911, 23527180]
- NFE2L2 (Nuclear factor erythroid 2-related factor 2) induces transcription of [this gene product] [TransmiR; PMID 24176857, 25323587]
- CEBPA (CCAAT/enhancer-binding protein alpha) induces transcription of [this gene product] [TransmiR; PMID 25982911]
- CTCF (Transcriptional repressor CTCF) regulates transcription of [this gene product] [TransmiR; PMID 23056006]
- HOXA10 (Homeobox protein Hox-A10) induces transcription of [this gene product] [TransmiR; PMID 24736844]
- NFKB1 (Nuclear factor NF-kappa-B p105 subunit) induces transcription of [this gene product] [TransmiR; PMID 24418602]
- POU5F1 (POU domain, class 5, transcription factor 1) induces transcription of [this gene product] [TransmiR; PMID 23928699]
- RELA (Transcription factor p65) induces transcription of [this gene product] [TransmiR; PMID 20144951]
- TCF4 (Transcription factor 4) induces transcription of [this gene product] [TransmiR; PMID 26968260]

Target: hsa-miR-125b-1-3p
Identifier: MIMAT0004592